Relations of Homo sapiens SKA1 in Comparative Toxicogenomics Database, through Pathway Commons
Gene-to-gene relations here were derived automatically, often by joining two papers through a shared chemical. They need not mean that one gene acts on the other.

SKA1 has its state changed by AQP7 [PMID 11972053, 32406909]; AQP9 [PMID 11972053, 19341753, 32406909]; AS3MT [PMID 28537708, 32406909]; CTSL [PMID 23968587, 32406909]; GSTO1 [PMID 16930657, 32406909]; PNP [PMID 12928150, 19248796, 32406909]; SLCO1B1 [PMID 16479312, 32406909].
SKA1 is affected by 2,3,7,8-tetrachlorodibenzodioxine [PMID 20106945, 21632981, 32109520]; 2-palmitoylglycerol [PMID 37199045]; Arsenic [PMID 25304211]; Dasatinib [PMID 20579391]; Enterolactone [PMID 19167446]; FREE Fe [PMID 20368581]; Iron [PMID 20368581]; N-Nitrosopyrrolidine [PMID 32234424]; Resveratrol [PMID 19167446]; aflatoxin B1 [PMID 20106945]; aflatoxin M1 [PMID 30928695]; all-trans-retinoic acid [PMID 16249480, 33167477]; aristolochic acid A [PMID 33212167]; arsenite(3-) [PMID 32406909]; azathioprine [PMID 22623647]; benzo[a]pyrene [PMID 32234424, 32417428]; benzo[a]pyrene diol epoxide I [PMID 20382639, 26238291]; bis(2-chloroethyl) sulfide [PMID 25102026]; calcitriol [PMID 21592394]; cisplatin [PMID 27594783]; copper(II) sulfate [PMID 19549813]; coumestrol [PMID 19167446]; cyclosporin A [PMID 20106945, 21632981]; deguelin [PMID 33512557]; dioxygen [PMID 26516004].
SKA1 is affected by ethyl methanesulfonate [PMID 23649840]; methyl methanesulfonate [PMID 23649840]; methylparaben [PMID 31745603]; paracetamol [PMID 22230336, 33387578]; propanal [PMID 26079696]; quercetin [PMID 21632981]; silicon dioxide [PMID 23806026]; sodium arsenite [PMID 29301061, 29361514]; sunitinib [PMID 31533062]; testosterone [PMID 21592394, 33359661].
SKA1 is in a complex with G3BP1.